Pathway figure: Glycogen Synthase Kinase 3A and B Isoforms Differentially Regulates Interleukin-12p40 Expression in Endothelial Cells Stimulated with Peptidoglycan from Staphylococcus aureus
Paper: The Glycogen Synthase Kinase 3α and β Isoforms Differentially Regulates Interleukin-12p40 Expression in Endothelial Cells Stimulated with Peptidoglycan from Staphylococcus aureus . Ricarda Cortés-Vieyra, et al. PLoS One. 2015;10(7):e0132867. PMC4511647, F7
Automatic matches of the figure's words to Homo sapiens gene names (unchecked): GSK3B, TLR2, PIK3R5, PIK3CG, PIK3R3, PIK3R6, PIK3CA, ASS1, PIK3CD, PIK3CB, PIK3R4

Caption: PGN induces the activation of the TLR2/PI3K/Akt pathway, which in turn induces GSK3α and GSK3β phosphorylation/inhibition and this in turn up- or down-regulates IL-12p40 expression. Anti-TLR2, Wortmannin (PI3K inhibitor), LY-294002 (PI3K inhibitor) or SH-5 (Akt inhibitor) blocks the phosphorylation/inhibition of GSK3α and GSK3β. LiCl (GSK3 inhibitor), SB-216763 (GSK3 inhibitor) or siRNA GSK3α increases the expression of IL-12p40 while siRNA GSK3β decreases the expression of IL-12p40. Not represented in the diagram is the decrease in IL-12p40 expression when TLR2 is blocked with anti-TLR2 and when Akt is inhibited with Akt-i IV.
